OptFlux repository model iCA1273: Murein Biosynthesis
Organism: an organism that the file does not name
16 reactions and 10 genes.

1. lipid II flippase
   Undecaprenyl diphospho N acetylmuramoyl N acetylglucosamine L ala D glu meso 2 6 diaminopimeloyl D ala D ala [cytosol] => Undecaprenyl diphospho N acetylmuramoyl N acetylglucosamine L ala D glu meso 2 6 diaminopimeloyl D ala D ala [periplasm]
   Genes: ECW_m1176

2. murein polymerizing transglycosylase
   2 Undecaprenyl diphospho N acetylmuramoyl N acetylglucosamine L ala D glu meso 2 6 diaminopimeloyl D ala D ala => 2 H+ + two linked disacharide pentapeptide murein units uncrosslinked middle of chain + 2 Undecaprenyl diphosphate  (periplasm)
   Genes: ECW_m2744 or ECW_m0146 or ECW_m3651

3. murein crosslinking transpeptidase 1A A2pm D ala periplasm
   two linked disacharide pentapeptide murein units uncrosslinked middle of chain => D Alanine + two disacharide linked murein units pentapeptide crosslinked tetrapeptide A2pm >D ala middle of chain  (periplasm)
   Genes: ECW_m0083 or ECW_m0689 or ECW_m0146 or ECW_m3651

4. murein D D carboxypeptidase murein5px4p periplasm, EC 3.4.16.4
   H2O + two disacharide linked murein units pentapeptide crosslinked tetrapeptide A2pm >D ala middle of chain => D Alanine + two disacharide linked murein units tetrapeptide corsslinked tetrapeptide A2pm >D ala middle of chain  (periplasm)
   Genes: ECW_m0686 or ECW_m3454 or ECW_m0897 or ECW_m2169

5. murein L D carboxypeptidase murein5px4p periplasm, EC 3.4.17.13
   H2O + two disacharide linked murein units pentapeptide crosslinked tetrapeptide A2pm >D ala middle of chain => D Alanyl D alanine + two disacharide linked murein units tripeptide crosslinked tetrapeptide A2pm >D ala middle of chain  (periplasm)

6. murein crosslinking transpeptidase 1B A2pm A2pm periplasm
   two linked disacharide pentapeptide murein units uncrosslinked middle of chain => D Alanyl D alanine + two disacharide linked murein units pentapeptide corsslinked tripeptide A2pm >A2pm middle of chain  (periplasm)
   Genes: ECW_m0146 or ECW_m3651

7. murein L D carboxypeptidase murein5px3p periplasm, EC 3.4.17.13
   H2O + two disacharide linked murein units pentapeptide corsslinked tripeptide A2pm >A2pm middle of chain => D Alanyl D alanine + two disacharide linked murein units tripeptide crosslinked tripeptide A2pm >A2pm middle of chain  (periplasm)

8. murein D D carboxypeptidase murein5p5p periplasm, EC 3.4.16.4
   H2O + two linked disacharide pentapeptide murein units uncrosslinked middle of chain => D Alanine + two linked disacharide pentapeptide and tetrapeptide murein units uncrosslinked middle of chain  (periplasm)
   Genes: ECW_m0686 or ECW_m3454 or ECW_m0897 or ECW_m2169

9. murein D D carboxypeptidase murein5p4p periplasm, EC 3.4.16.4
   H2O + two linked disacharide pentapeptide and tetrapeptide murein units uncrosslinked middle of chain => D Alanine + two linked disacharide tetrapeptide murein units uncrosslinked middle of chain  (periplasm)
   Genes: ECW_m0686 or ECW_m3454 or ECW_m0897 or ECW_m2169

10. murein L D carboxypeptidase murein4p4p periplasm, EC 3.4.17.13
   H2O + two linked disacharide tetrapeptide murein units uncrosslinked middle of chain => D Alanine + two linked disacharide tetrapeptide and tripeptide murein units uncrosslinked middle of chain  (periplasm)

11. murein L D carboxypeptidase murein4p3p periplasm, EC 3.4.17.13
   H2O + two linked disacharide tetrapeptide and tripeptide murein units uncrosslinked middle of chain => D Alanine + two linked disacharide tripeptide murein units uncrosslinked middle of chain  (periplasm)

12. murein L D carboxypeptidase murein5p5p periplasm, EC 3.4.17.13
   H2O + two linked disacharide pentapeptide murein units uncrosslinked middle of chain => D Alanyl D alanine + two linked disacharide pentapeptide and tripeptide murein units uncrosslinked middle of chain  (periplasm)

13. murein D D carboxypeptidase murein5p3p periplasm, EC 3.4.16.4
   H2O + two linked disacharide pentapeptide and tripeptide murein units uncrosslinked middle of chain => D Alanine + two linked disacharide tetrapeptide and tripeptide murein units uncrosslinked middle of chain  (periplasm)
   Genes: ECW_m0686 or ECW_m3454 or ECW_m0897 or ECW_m2169

14. murein polymerizing transglycosylase 2 three linked units
   two linked disacharide pentapeptide murein units uncrosslinked middle of chain + Undecaprenyl diphospho N acetylmuramoyl N acetylglucosamine L ala D glu meso 2 6 diaminopimeloyl D ala D ala => H+ + three linked disacharide pentapeptide murein units uncrosslinked middle of chain + Undecaprenyl diphosphate  (periplasm)
   Genes: ECW_m0146 or ECW_m2744 or ECW_m3651

15. murein crosslinking transpeptidase 1A A2pm D ala periplasm
   three linked disacharide pentapeptide murein units uncrosslinked middle of chain => 2 D Alanine + three disacharide linked murein units pentapeptide crosslinked tetrapeptide A2pm >D ala tetrapeptide corsslinked tetrapeptide A2pm >D ala middle of chain  (periplasm)
   Genes: ECW_m0083 or ECW_m0689 or ECW_m3651 or ECW_m0146

16. murein D D carboxypeptidase murein5px4px4p periplasm, EC 3.4.16.4
   H2O + three disacharide linked murein units pentapeptide crosslinked tetrapeptide A2pm >D ala tetrapeptide corsslinked tetrapeptide A2pm >D ala middle of chain => D Alanine + three disacharide linked murein units tetrapeptide crosslinked tetrapeptide A2pm >D ala tetrapeptide corsslinked tetrapeptide A2pm >D ala middle of chain  (periplasm)
   Genes: ECW_m0686 or ECW_m3454 or ECW_m0897 or ECW_m2169